Organism: Homo sapiens
Source: HGNC, mainclass

Members (3):
SAMSN1, SASH1, SASH3

Category: SAM and SH3 domain containing